Target: ZSCAN31
Organism: Homo sapiens
Identifier: Q96LW9
Protein name: Zinc finger and SCAN domain-containing protein 31

Regulation collected from pathway and interaction resources:
- AR (Androgen receptor) regulates transcription of ZSCAN31 [HTRIdb; PMID 20610535]

Intercellular roles and location: intracellular